Organism: Drosophila melanogaster
Source: FlyPhoneDB2

Ligand -> receptor pairs (+ joins subunits):
Ilp1 -> InR (high rank; annotation)
Ilp2 -> InR (high rank; annotation)
Ilp3 -> InR (high rank; annotation)
Ilp4 -> InR (high rank; annotation)
Ilp5 -> InR (high rank; annotation)
Ilp6 -> InR (high rank; annotation)
Ilp7 -> InR (high rank; annotation)
Ilp8 -> InR (high rank; annotation)
Ilp8 -> Lgr3 (high rank; annotation)

Ligand-side genes: Ilp1 (Insulin-like peptide 1); Ilp2 (Insulin-like peptide 2); Ilp3 (Insulin-like peptide 3); Ilp4 (Insulin-like peptide 4); Ilp5 (Insulin-like peptide 5); Ilp6 (Insulin-like peptide 6); Ilp7 (Insulin-like peptide 7); Ilp8
Receptor genes: InR (Insulin-like receptor); Lgr3

Signalling family: INSULIN signaling pathway